CHPT1 (Homo sapiens): relations recorded in KEGG
These relations were computed from reaction records, so a cited paper may support only one of the underlying steps.

CHPT1 catalyses a step that follows the step catalysed by ENTPD3; LPL [PMID 1969408]; PIGG.
CHPT1 catalyses a step that precedes the step catalysed by LRAT [PMID 1503811, 9920938, 14596594, 15474300]; PIGG [PMID 10191259, 12221122, 15208306, 15632136].